Pathway figure: Biosynthetic sequence to 1 in I
Paper: PMC12603985
